TMED3: pathway-derived functional interactions
Reactome functional interaction network. Organism: Homo sapiens.

- TMED3 is functionally linked, without direction, to [same complex, shared input] ACTR10, ACTR1A, ANK1, ANK2, ANK3, ARCN1, ARF4, ARFGAP1, ARFGAP2, ARFGAP3, BET1, BET1L, BNIP1, CAPZA1, CAPZA2, CAPZA3, CAPZB, CD55, CD59, CENPE, COG1, COG2, COG3, COG4, COG5, COG6, COG7, COG8, COPA, COPB1, COPB2, COPE, COPG1, COPG2, COPZ1, COPZ2, DCTN1, DCTN2, DCTN3, DCTN4, DCTN5, DCTN6, DYNC1H1, DYNC1I1, DYNC1I2, DYNC1LI1, DYNC1LI2, DYNLL1, DYNLL2, FOLR1, GBF1, GOLGA2, GOLGB1, GORASP1, GOSR1, GOSR2, INS, KDELR1, KDELR2, KDELR3, KIF11, KIF15, KIF18A, KIF22, KIF23, KIF26A, KIF2A, KIF2B, KIF2C, KIF3A, KIF3B, KIF3C, KIF4A, KIF4B, KIF5A, KIFAP3, KLC1, KLC2, NBAS, RAB1B, RACGAP1, RINT1, SEC22B, SPTA1, SPTAN1, SPTB, SPTBN1, SPTBN2, SPTBN4, SPTBN5, STX18, STX5, SURF4, TMED10, TMED2, TMED9, TMEM115, USE1, USO1, YKT6, ZW10.